Signaling pathway of tumor necrosis factor-related apoptosis-inducing ligand (TRAIL)
“Combination-oriented molecular-targeting prevention” of cancer: a model involving the combination of TRAIL and a DR5 inducer. Tatsushi Yoshida, et al. Environ Health Prev Med. 2010 Jul;15(4):203-210. PMC2886891, Fig. 2

Signaling pathway of tumor necrosis factor-related apoptosis-inducing ligand (TRAIL). TRAIL interacts with death receptor 5 or 4 (DR5, DR4, respectively) on the cell surface and forms a protein complex termed death-inducing signaling complex (DISC) that contains the FAS-associated death domain protein (FADD) and pro-caspase-8 or -10. The activated caspase-8 or -10 then cleaves and activates caspase-3 and the bcl-2 interacting domain (Bid). Bid stimulates mitochondria and activates caspase-9, and the activated caspase-9 cleaves and activates caspase-3. Activated caspase-3 cleaves many substrates, resulting in apoptosis. Decoy receptor 1 and 2 (DcR1, DcR2, respectively) and osteoprotegerin (OPG) have dominant negative functions and block TRAIL-induced apoptosis
